Pathway: coenzyme A biosynthesis
Organism: Xanthomonas oryzae pv. oryzae (strain PXO99A)

Class: Cofactor biosynthesis

Sub-pathway: CoA from (R)-pantothenate
Step 1 of 5: Type III pantothenate kinase, gene coaX (PXO_02843), UniProt B2SS98, EC 2.7.1.33
  (R)-pantothenate + ATP = (R)-4'-phosphopantothenate + ADP + H(+) [RHEA:16373]
  Cofactors: NH4(+), K(+)
  Location: Cytoplasm
  Evidence for the pathway: by sequence model
Step 4 of 5: Phosphopantetheine adenylyltransferase, gene coaD (PXO_00311), UniProt B2SIL3, EC 2.7.7.3
  (R)-4'-phosphopantetheine + ATP + H(+) = 3'-dephospho-CoA + diphosphate [RHEA:19801]
  Cofactors: Mg(2+)
  Location: Cytoplasm
  Evidence for the pathway: by sequence model
